Csf1+Il34
Organism: Mus musculus

Receptors in cell-cell communication lists:
Csf1r (Macrophage colony-stimulating factor 1 receptor): listed by LIANA mouse consensus